Sytl2 (MGI:MGI:1933366)
GO-CAM causal activity model. Organism: Mus musculus, Homo sapiens.

Annotated activities:
- Sytl2 acts causally upstream of or within protein localization to plasma membrane (input RAP1GAP2) [PMID 24284068]
- Sytl2 has protein binding; input Rab27a [PMID 12590134]
Other statements:
- Sytl2 (located in membrane) [PMID 11243866]
- Sytl2 (located in plasma membrane (part of kidney epithelial cell)) [PMID 24284068]